MIR548L (Homo sapiens): relations recorded in Comparative Toxicogenomics Database

MIR548L is affected by Lactic Acid [PMID 30851411]; sodium arsenite [PMID 34032870].